A biochemical reaction

Equation
2-Aminomuconate + H2O <=> gamma-Oxalocrotonate + Ammonia

Compounds
  H2O (C00001, H2O)
  Ammonia (C00014, NH3)
  2-Aminomuconate (C02220, C6H7NO4)
  gamma-Oxalocrotonate (C03453, C6H6O5)

Substrate-product pairs
  2-Aminomuconate / gamma-Oxalocrotonate (RC01015)

Pathways
  Tryptophan metabolism (map00380)
  Metabolic pathways (map01100)

Name of this reaction: 2-aminomuconate aminohydrolase
KEGG reaction R03887

Enzymes
  2-aminomuconate deaminase (EC 3.5.99.5)

Orthologs
  2-aminomuconate deaminase (amnD, K15067)

Cross-references
  RHEA: 20999
